Regulog: T-box(Asn) - Lactobacillaceae
Species: Lactobacillaceae
Database: RegPrecise 3
Biological process: Amino acid metabolism
Effector: Asn-tRNA
Regulator family: RF00230
Regulator type: RNA regulatory element
Genomes: Lactobacillus plantarum WCFS1 (2 genes); Lactobacillus johnsonii NCC 533 (1 genes); Lactobacillus acidophilus NCFM (5 genes); Pediococcus pentosaceus ATCC 25745 (2 genes); Lactobacillus delbrueckii subsp. bulgaricus ATCC BAA-365 (2 genes); Lactobacillus fermentum IFO 3956 (1 genes); Lactobacillus brevis ATCC 367 (2 genes); Lactobacillus helveticus DPC 4571 (5 genes); Lactobacillus reuteri JCM 1112 (2 genes)

Regulated gene orthologs, most conserved first:
- asnA (Aspartate--ammonia ligase (EC 6.3.1.1)): 8 of 9 genomes (lp_0957, LJ0511, LBA1896, PEPE_1469, LBUL_1110, LVIS_1649, lhv_2034, LAR_1767)
- asnS (Asparaginyl-tRNA synthetase (EC 6.1.1.22)): 3 of 9 genomes (lp_0956, LBUL_1111, LAR_1768)
- glnQ (Glutamine transport ATP-binding protein GlnQ (TC 3.A.1.3.2)): 2 of 9 genomes (LBA0578, lhv_0598)
- glnH (Glutamine ABC transporter, periplasmic glutamine-binding protein (TC 3.A.1.3.2)): 2 of 9 genomes (LBA0579, lhv_0599)
- glnM (Glutamine transport system permease protein GlnP (TC 3.A.1.3.2)): 2 of 9 genomes (LBA0581, lhv_0600)
- glnP (Glutamine transport system permease protein GlnP (TC 3.A.1.3.2)): 2 of 9 genomes (LBA0582, lhv_0601)
- asnS2 (Asparaginyl-tRNA synthetase (EC 6.1.1.22)): 2 of 9 genomes (PEPE_0547, LVIS_2017)
- asnB (Asparagine synthetase [glutamine-hydrolyzing] (EC 6.3.5.4)): 1 of 9 genomes (LAF_0646)
